# fadD17 (Medium/long-chain-fatty-acid--CoA ligase FadD17, O53551), Mycobacterium tuberculosis H37Rv

Lipid metabolism enzyme curated in SwissLipids (SLP:000000982). Curated reactions: 5.

1. CoA + hexanoate + ATP => diphosphate + AMP + hexanoyl-CoA (RHEA:43741)
2. dodecanoate + ATP + CoA => dodecanoyl-CoA + diphosphate + AMP (RHEA:33624)
3. CoA + ATP + hexadecanoate => hexadecanoyl-CoA + diphosphate + AMP (RHEA:30752)
4. CoA + ATP + cholate => AMP + diphosphate + choloyl-CoA (RHEA:23533)
5. chenodeoxycholate + CoA + ATP => AMP + diphosphate + chenodeoxycholoyl-CoA (RHEA:43765)